MNXR152227: reaction in the MetaNetX namespace

Reaction: 2,4-Dihydroxy-2-heptenedioic acid = cis-2-oxohept-3-enedioic acid + H2O
Mass and charge balanced.
EC numbers: 4.2.1.-

The same reaction in each source database:
- KEGG R04132: 2-Oxohept-3-enedioate + H2O <=> 2,4-Dihydroxyhept-2-enedioate
